MNXR197533: 2-aminomuconate deaminase (2-hydroxymuconate-forming)

Reaction: (2Z,4Z)-2-chloro-5-hydroxyhexa-2,4-dienedioate (MNXM1369711) + NH4(+) (MNXM729302) = H(+) (MNXM1) + (2Z,4Z)-2-amino-5-chlorohexa-2,4-dienedioate (MNXM818372) + H2O (WATER)
Mass and charge balanced.
EC numbers: 3.5.99.11 (2-aminomuconate deaminase (2-hydroxymuconate-forming))

The same reaction in each source database:
- MetaCyc RXN-8838: (2Z,4Z)-2-amino-5-chlorohexa-2,4-dienedioate + H2O + H+ => (2Z,4Z)-2-chloro-5-hydroxyhexa-2,4-dienedioate + ammonium
